4-O-phospho-L-tyrosine + H2O = L-tyrosine + phosphate
Rhea reaction RHEA:30863

Left side:
- 4-O-phospho-L-tyrosine [O4-phosphonato-L-tyrosine(2−)]: CHEBI:62338; formula C9H10NO6P, charge -2; SMILES [NH3+][C@@H](Cc1ccc(OP(=O)([O-])[O-])cc1)C(=O)[O-]
- H2O [water]: CHEBI:15377; formula H2O, charge 0; SMILES O
Right side:
- L-tyrosine [L-tyrosine zwitterion]: CHEBI:58315; formula C9H11NO3, charge 0; SMILES [NH3+][C@@H](Cc1ccc(O)cc1)C(=O)[O-]
- phosphate [hydrogenphosphate]: CHEBI:43474; formula HO4P, charge -2; SMILES O=P([O-])([O-])O
Reaction SMILES (left to right): [NH3+][C@@H](CC1=CC=C(OP(=O)([O-])[O-])C=C1)C(=O)[O-].[H]O[H]>>[NH3+][C@@H](CC1=CC=C(O)C=C1)C(=O)[O-].O=P([O-])([O-])O
Status: approved, chemically balanced.

Literature: PMID:9011040
